Gentian Violet
Mus musculus, Comparative Toxicogenomics Database, MeSH D005840

Effects on cell and tissue processes:
- [[Azoxymethane co-treated with Dextran Sulfate] affects metabolic process] which results in decreased abundance of Gentian Violet, in Serum (PMID 32537472)
- Quercetin inhibits the reaction [[[Azoxymethane co-treated with Dextran Sulfate] affects metabolic process] which results in decreased abundance of Gentian Violet], in Serum (PMID 32537472)
